Relations of Homo sapiens NMNAT3 in HumanCyc, through Pathway Commons
These relations were computed from reaction records, so a cited paper may support only one of the underlying steps.

NMNAT3 catalyses a step that follows the step catalysed by NAPRT [PMID 17402747].
NMNAT3 catalyses a step that precedes the step catalysed by BST1 [PMID 17402747]; CD38 [PMID 8253715, 17402747]; LHPP [PMID 17402747]; NADK [PMID 11594753, 17402747]; NNT [PMID 1067423, 17402747]; NUDT5 [PMID 17402747, 27257257]; PPA1 [PMID 10542310, 15533045, 17402747]; PPA2 [PMID 12574164, 16118205, 16300924, 17402747]; PRUNE1 [PMID 17402747]; UCKL1 [PMID 17402747].